Curated chemical-gene interactions, Comparative Toxicogenomics Database
Organism: Danio rerio

Effects on cell and tissue processes:
- [Tetracycline affects fatty acid metabolic process] which results in increased abundance of the compound, in Liver (PMID 32283355)

Compound: Oleic Acid (MeSH D019301)
